Regulon: PpsR regulon
Organism: Loktanella vestfoldensis SKA53
Source: RegPrecise 3
Regulator type: Transcription factor
Regulation mode: repressor
Size: 44 genes in 10 operons
Method: comparative genomics reconstruction; positions are relative to the first gene's start codon
Biological process: Photosynthesis
Effector: Blue light
Regulator family: [Other]
Regulator locus tag: SKA53_12013
Regulog: PpsR - Rhodobacterales

Regulated operons:
- crtE-crtF. Sites: TGTATCGTTTGATTTACA at -71 (score 4.5); TGTAAACTAAAATAGACA at -45 (score 5.2). Genes: crtE (SKA53_12318): Octaprenyl-diphosphate synthase (EC 2.5.1.-) / Dimethylallyltransferase (EC 2.5.1.1) / Geranyltranstransferase (farnesyldiphosphate synthase) (EC 2.5.1.10) / Geranylgeranyl pyrophosphate synthetase (EC 2.5.1.29); crtF (SKA53_12323): Hydroxyneurosporene methyltransferase (EC 2.1.1.-).
- crtA-bchI-bchD-bchO. Sites: TGTCAACATAAGCCCACA at -116 (score 4); TGTAAACCAAAGTTGACA at -91 (score 5.4); TGTCAGACTAAGTTGACA at -35 (score 5.5). Genes: crtA (SKA53_12113): Spheroidene monooxygenase; bchI (SKA53_12108): Protoporphyrin IX Mg-chelatase subunit I (EC 6.6.1.1); bchD (SKA53_12103): Protoporphyrin IX Mg-chelatase subunit D (EC 6.6.1.1); bchO (SKA53_12098): Magnesium-chelatase 30 kDa subunit (EC 6.6.1.1).
- hcaR. Site: TGTAAATCAAACTGGACA at -46 (score 5). Genes: hcaR (SKA53_10144): 7-hydroxymethyl chlorophyll a reductase.
- crtI-crtB-tspO. Sites: TGTCAACTTAGTCTGACA at -90 (score 5.5); TGTCAACTTTGGTTTACA at -34 (score 5.4); TGTGGGCTTATGTTGACA at -9 (score 4). Genes: crtI (SKA53_12118): Phytoene desaturase, neurosporene or lycopene producing (EC 1.3.-.-); crtB (SKA53_12123): Phytoene synthase (EC 2.5.1.32); tspO (SKA53_12128): Regulatory protein TspO.
- bchF-bchN-bchB-bchH-bchL-bchM-pucC2-puhA-RSP_0292-RSP_0293-RSP_6110-acsF-RSP_0295-hemA. Sites: TGTCAAAGTAAATTGACA at -192 (score 5.5); TGTAAGTTAAAGTTGACA at -68 (score 5.4). Genes: bchF (SKA53_12023): 2-vinyl bacteriochlorophyllide hydratase BchF (EC 4.2.1.-); bchN (SKA53_12028): Light-independent protochlorophyllide reductase subunit N (EC 1.18.-.-); bchB (SKA53_12033): Light-independent protochlorophyllide reductase subunit B (EC 1.18.-.-); bchH (SKA53_12038): Protoporphyrin IX Mg-chelatase subunit H (EC 6.6.1.1); bchL (SKA53_12043): Light-independent protochlorophyllide reductase iron-sulfur ATP-binding protein ChlL (EC 1.18.-.-); bchM (SKA53_12048): Mg-protoporphyrin O-methyltransferase (EC 2.1.1.11); pucC2 (SKA53_12053): Light-harvesting 1 (B870) complex assembly; puhA (SKA53_12058): Photosynthetic reaction center H subunit; RSP_0292 (SKA53_12063): Putative photosynthetic complex assembly protein; RSP_0293 (SKA53_12068): hypothetical protein; RSP_6110 (SKA53_12073): hypothetical protein; acsF (SKA53_12078): Mg protoporphyrin IX monomethyl ester oxidative cyclase (aerobic) (EC 1.14.13.81); RSP_0295 (SKA53_12083): hypothetical protein; hemA (SKA53_12088): 5-aminolevulinate synthase (EC 2.3.1.37).
- ppaA-ppsR. Site: TGTCAATTTACTTTGACA at -233 (score 5.5). Genes: ppaA (SKA53_12018): PpaA, heme-binding SCHIC domain sensory protein, regulator for photosystem formation; ppsR (SKA53_12013): Regulator of carotenoid biosynthesis PpsR.
- bchC-bchX-SKA53_12338-bchY-bchZ-pufQ-pufB-pufA-pufL-pufM-SKA53_12378-dxsA. Sites: TGTAAGGTAAAGTTTACA at -181 (score 5.1); TGTCTAAAAGAATTGACA at -156 (score 4.8). Genes: bchC (SKA53_12328): Chlorophyll synthesis pathway, bchC; bchX (SKA53_12333): Chlorophyllide reductase subunit BchX (EC 1.18.-.-); SKA53_12338: hypothetical protein; bchY (SKA53_12343): Chlorophyllide reductase subunit BchY (EC 1.18.-.-); bchZ (SKA53_12348): Chlorophyllide reductase subunit BchZ (EC 1.18.-.-); pufQ (SKA53_12353): Protein PufQ, involved in assembly of B875 and B800-850 pigment-protein complexes; pufB (SKA53_12358): Light-harvesting LHI, beta subunit; pufA (SKA53_12363): Light-harvesting LHI, alpha subunit; pufL (SKA53_12368): Photosynthetic reaction center L subunit; pufM (SKA53_12373): Photosynthetic reaction center M subunit; SKA53_12378: Protein PufX, involved in assembly of B875 and B800-850 pigment-protein complexes; dxsA (SKA53_12383): 1-deoxy-D-xylulose 5-phosphate synthase (EC 2.2.1.7).
- bchG-pucC-bchP. Sites: TGTAAGCTTTAGTTTACA at -55 (score 5.2); TGTCATCTTAGACTGACA at -20 (score 5.1). Genes: bchG (SKA53_10604): Bacteriochlorophyll/chlorophyll synthetase; pucC (SKA53_10609): Bacteriochlorophyll synthase 44.5 kDa chain; bchP (SKA53_10614): Geranylgeranyl hydrogenase BchP; Geranylgeranyl reductase (EC 1.3.1.83).
- crtD-ctrC. Sites: TGTCTATTTTAGTTTACA at -61 (score 5.2); TGTAAATCAAACGATACA at -35 (score 4.5). Genes: crtD (SKA53_12313): Methoxyneurosporene dehydrogenase (EC 1.14.99.-); ctrC (SKA53_12308): Hydroxyneurosporene synthase.
- hemC. Site: TGTCAGGCCAGATTGACA at -35 (score 5.1). Genes: hemC (SKA53_08216): Porphobilinogen deaminase (EC 2.5.1.61).
